SBML model, repository sybila/biodivine-boolean-models: IL-1 Signaling (part 3 of 4)

Publication: PMID 21968890

The pro-inflammatory cytokines interleukin 1 (IL-1) and 6 (IL-6) are crucially involved in the regulation of a multitude of physiological processes, in particular coordinating the immune response upon bacterial infection and tissue injury. Both interleukins induce complex signalling cascades and trigger the production of mitogenic, pro-proliferative, anti-apoptotic, chemotactic, and pro-angiogenic factors thereby affecting the delicate balance between regenerationvs. invasive growth, tumourigenesis and metastasis. Moreover, several links to insulin resistance have been found within their associated signalling networks. Focusing on this from a systems biology perspective, we introduce comprehensive large-scale network models of IL-1 and IL-6 signalling which are based on a logical modelling approach and reflect the current biological knowledge. Theoretical network analysis enabled us to uncover general topological features and to make testable predictions on the stimulus-response behaviour of the networks. In this context, non-intuitive network-wide species dependencies as well as structures of regulatory feedback and feed-forward mechanisms could be characterised. By integrating high-throughput phosphoproteomic data from primary human hepatocytes we optimised the model structures to obtain models with high prediction accuracy for hepatocytes. Our model-based data analysis, for instance, suggested model modifications regarding (i) Akt contribution to IL-1-stimulated p38 MAPK activation and (ii) insignificant p38 MAPK activation in response to IL-6. In light of the presented results and in conjunction with the detailed model documentations, both models hold great potential for theoretical studies and practical applications.

- irs1_ps: symbol S_86; in cytosol; initial 0; levels 0-1. Insulin receptor substrate 1
- tdum_hsp27_ps_traf6_ub: symbol S_87; in cytosol; initial 0; levels 0-1. Timescale dummy species [1].
- il1b: symbol S_88; in cytosol; initial 0; levels 0-1. Interleukin 1, beta [Homo sapiens (human)]
- mek3: symbol S_89; in cytosol; initial 0; levels 0-1. Mitogen-activated protein kinase kinase 3 [Homo sapiens (human)]
- ttp: symbol S_90; in cytosol; initial 0; levels 0-1. ZFP36 ring finger protein [Homo sapiens (human)]
- akt: symbol S_91; in cytosol; initial 0; levels 0-1.
- myd88: symbol S_92; in cytosol; initial 0; levels 0-1. Myeloid differentiation primary response 88 [Homo sapiens(human)]
- nalp_infl: symbol S_93; in cytosol; initial 0; levels 0-1. NALP-inflammasome consists of [1,2]: Caspase 1, apoptosis-related cysteine peptidase [Homo sapiens(human)]
- mekk3: symbol S_94; in cytosol; initial 0; levels 0-1. Mitogen-activated protein kinase kinase kinase 3 [Homo sapiens(human)]
- irak2: symbol S_95; in cytosol; initial 0; levels 0-1. Interleukin-1 receptor-associated kinase 2 [Homo sapiens&
- il1b_new: symbol S_96; in cytosol; initial 0; levels 0-1. Newly synthesised IL-1b [1]. Interleukin 1, beta [Homo sapiens (human)]
- cjun_gene: symbol S_97; in cytosol; initial 0; levels 0-1. Jun proto-oncogene (Homo sapiens) NCBI Gene ID: 3725
- nik: symbol S_98; in cytosol; initial 0; levels 0-1. Mitogen-activated protein kinase kinase kinase 14 [Homo sapiens(human)] UniProt ID: Q99558
- tpl2: symbol S_99; in cytosol; initial 0; levels 0-1. Tumor progression locus-2 [Homo sapiens (human)]
- il1a: symbol S_100; in cytosol; initial 0; levels 0-1. Interleukin 1, alpha [Homo sapiens (human)]
- mk2: symbol S_101; in cytosol; initial 0; levels 0-1. Mitogen-activated protein kinase-activated protein kinase 2 [Homo sapiens (human)]
- ikba: symbol S_102; in cytosol; initial 0; levels 0-1. Nuclear factor of kappa light polypeptide gene enhancer in B-cells inhibitor, alpha [Homo sapiens (human)]
- ikba_degr: symbol S_103; in cytosol; initial 0; levels 0-1. Represents proteasomal IKBa degradation [1].
- msk1: symbol S_104; in cytosol; initial 0; levels 0-1. Ribosomal protein S6 kinase, 90kDa, polypeptide 5 [Homo sapiens (human)]
- tdum_il1r2_il1rc: symbol S_105; in cytosol; initial 0; levels 0-1. Timescale dummy species [1].
- ikkaa_nemo: symbol S_108; in cytosol; initial 0; levels 0-1. Canonical heterotrimeric NEMO-containing IKB kinase (IKK) complexes [1].
- cox2: symbol S_109; in cytosol; initial 0; levels 0-1. Recommended name: Prostaglandin G/H synthase 2
- irak1: symbol S_110; in cytosol; initial 0; levels 0-1. Interleukin-1 receptor-associated
- atf2: symbol S_111; in cytosol; initial 0; levels 0-1. Activating transcription factor 2 [Homo sapiens(human)]
- nc_nfkb_pathway: symbol S_113; in cytosol; initial 0; levels 0-1. Noncanonical NF-KB pathway where p52-RelB heterodimers activate the NF-KB pathway [1].
- gsk3: symbol S_114; in cytosol; initial 0; levels 0-1. Glycogen synthase kinase 3 [Homo sapiens(human)] ?/? (species refers to both currently known isoforms)
- lbp: symbol S_115; in cytosol; initial 0; levels 0-1. Lipopolysaccharide binding protein [Homo sapiens(human)]
- p105: symbol S_116; in cytosol; initial 0; levels 0-1. p50 precursor and IKB with C-terminal ankyrin repeats [1]. Nuclear factor
- ikkbb_nemo: symbol S_117; in cytosol; initial 0; levels 0-1. Canonical heterotrimeric NEMO-containing IKKB kinase (IKK) complexes [1].
- p65: symbol S_118; in cytosol; initial 0; levels 0-1. v-rel avian reticuloendotheliosis viral oncogene homolog A [Homo sapiens (human)]

Logical rules
- cebpd: level 1 if S_73 = 1 and S_55 = 1 and S_106 = 1; otherwise 0
   inputs: jnk (activates), ck2 (activates), nfkb (activates)
   Expression of CEBPd requires the presence of CK2, JNK and NFKB [1].
- dum_cebp_saa: level 1 if S_66 = 1 or S_1 = 1; otherwise 0
   inputs: cebpb (activates), cebpd (activates)
   Cebpb and Cepbd can each activate dum_cebp_saa [1].
- tpl2_degr: level 1 if S_99 = 1; otherwise 0
   inputs: tpl2 (activates)
   Tpl2 activates tpl2_degr [1].
- il8: level 1 if S_36 = 1 and S_8 = 1 and S_73 = 1 and not (S_82 = 1 or S_90 = 1); otherwise 0
   inputs: ksrp (inhibits), ap1 (activates), cfos (activates), nfkb (activates), ttp (inhibits)
   IL8 is activated by the presence AP1, cFOS and NFKB. KSRP and TTP are both inhibitors of IL8 and both are dominant over all activators [1].
- tdum_a20_traf6_ub: level 1 if S_44 = 1; otherwise 0
   inputs: a20 (activates)
   a20 activates tdum_a20_traf6_ub [1].
- tak1_tab: level 1 if S_15 = 1 and S_94 = 1 and S_75 = 1 and not (S_81 = 1); otherwise 0
   inputs: traf6_ub (activates), mekk3 (activates), cyt_p38 (inhibits), trika1 (activates)
   Tak1_tab is activated by the presence of traf6_ub, mekk3, and trika1. Tak1_tab is inactivated by cyt_p38. The activity from cyt_p38 is dominate over that of the activators [1].
- cfos: level 1 if S_24 = 1 and S_104 = 1; otherwise 0
   inputs: dum_sap1_or_elk_cfos (activates), msk1 (activates)
   MSK1 and dum_sap1_or_elk_cfos are both required for activation of cFOS [1].
- sil1r_ap: level 1 if S_51 = 1; otherwise 0
   inputs: sil1r12 (activates)
   sil1r12 activates sil1r_ap.
- p50: level 1 if S_14 = 1; otherwise 0
   inputs: p105_degr (activates)
   p50 is activated by p105_degr [1].
- cjun: level 1 if S_55 = 1 or S_97 = 1; otherwise 0
   inputs: jnk (activates), cjun_gene (activates)
   cJun_gene and JNK can each activate cJun [1].
- pip3: level 1 if S_38 = 1 and not (S_33 = 1); otherwise 0
   inputs: pi3k (activates), pten (inhibits)
   PI3K activates PIP3, while PTEN deactivates PIP3 and is dominant over PI3K [1].
- p105_degr: level 1 if S_32 = 1; otherwise 0
   inputs: ikkb_a (activates)
   Ikkb_a activate p105_degr [1].
- traf6_ub: level 1 if S_46 = 1 and S_75 = 1 and not (S_65 = 1 or S_44 = 1 or S_7 = 1); otherwise 0
   inputs: a20 (inhibits), trika1 (activates), socs3 (inhibits), dum_irak1_or_2_traf6_ub (activates), hsp27_ps (inhibits)
   Traf6_ub is activated by the joint activity of trika1 and dum_irak1_or_2_traf6_ub. A20, hsp27_ps, and socs3 are all negative regulators and are each dominant over the positive regulators [1].
- dum_mek4_or_7_jnk: level 1 if S_58 = 1 or S_48 = 1; otherwise 0
   inputs: mek4 (activates), mek7 (activates)
   Mek4 and mek7 can each activate dum_mek4_or_7_jnk [1].
- ikka_a: level 1 if S_94 = 1 and S_108 = 1; otherwise 0
   inputs: mekk3 (activates), ikkaa_nemo (activates)
   Ikkaa_nemo and Mekk3 cooperatively activate ikka_a [1].
- pro_hgf: level 1 if S_1 = 1 or S_66 = 1; otherwise 0
   inputs: cebpd (activates), cebpb (activates)
   CEBPB or CEBPd can each activate pro_hgf [1].
- inos: level 1 if S_73 = 1 or S_37 = 1; otherwise 0
   inputs: hnf4a (activates), nfkb (activates)
   HNF4a or NFKB can each independently activate iNOS [1].
- ikkab_nemo: level 1 if S_29 = 1 and S_76 = 1 and S_23 = 1; otherwise 0
   inputs: ikkb (activates), ikka (activates), nemo (activates)
   Ikkab_nemo is activated by the presence of ikka, ikkb and nemo [1].
- tdum_irak1c_irak12: level 1 if S_52 = 1; otherwise 0
   inputs: irak1c (activates)
   irak1c activates tdum_irak1c_irak12 [1].
- nuc_p38: level 1 if S_47 = 1 and not (S_67 = 1); otherwise 0
   inputs: dum_mek3_or_4_or_6_nuc_p38 (activates), mkp1 (inhibits)
   Dum_mek3_or_4_or_6_nuc_p38 activates nuc_p38, while MKP1 deactivates nuc_p38 and is dominant over Dum_mek3_or_4_or_6_nuc_p38 [1].
- nemo: level 1 if not (S_44 = 1); otherwise 0
   inputs: a20 (inhibits)
   a20 inactivates NEMO [1].
- dum_sap1_or_elk_cfos: level 1 if S_42 = 1 or S_68 = 1; otherwise 0
   inputs: elk1 (activates), sap1 (activates)
   Elk1 and sap1 can each activate dum_sap1_or_elk_cfos [1].
- il6: level 1 if S_36 = 1 and S_66 = 1 and S_73 = 1 and S_114 = 1 and not (S_90 = 1 or S_82 = 1); otherwise 0
   inputs: ksrp (inhibits), ap1 (activates), cebpb (activates), ttp (inhibits), nfkb (activates), gsk3 (activates)
   NFKB, AP1, CEBPB, and GSK3 are all required to activate IL-6. KSRP and TTP are both inhibitors of IL-6 and are dominant over the positive regulators [1].
- saa: level 1 if S_2 = 1 and S_73 = 1; otherwise 0
   inputs: nfkb (activates), dum_cebp_saa (activates)
   SAA is activated by dum_cebp_saa and NFKB [1].